Organism: Homo sapiens
Source: UniProt tissue, tissue

Members (2):
IKZF4, IKZF5

Category: Hematopoietic cell lines MOLT-4